Candidate Homo sapiens genes, from OCR of the figure and alias matching: CASP5, CASP3, CASP14, CASP4, CASP7, BCL2, CASP8, CASP6, CASP12, CASP9, CASP10, CASP2, BMPR2, BID, TNFRSF1A, CASP1, APAF1, BAK1, BAX

Caption: The mitochondria-mediated intrinsic pathway is activated in response to stress stimuli. BCL-2 family proteins with the BH3-only domain such as HRK translocate into mitochondria and dimerize with anti-apoptotic BCL-2, releasing pro-apoptotic BAK and BAX, which increase mitochondrial membrane permeability. In response, mitochondrial components such as cytochrome c leak out and bind to caspase 9 and APAF-1 to form the apoptosome. This complex activates caspases 3 and 7, which execute apoptosis. The extrinsic pathway is activated when TNF family ligands bind to receptors and activate caspase 8, which then activates caspases 3 and 7. Cross talk occurs when extrinsic pathway protein caspase 8 cleaves BID into truncated tBID. tBID translocates into the mitochondria and dimerizes with BCL-2 family proteins, engaging the intrinsic pathway.
Paper: Trichloroethylene metabolite S-(1,2-dichlorovinyl)-L-cysteine induces lipid peroxidation-associated apoptosis via the intrinsic and extrinsic apoptosis pathways in a first-trimester placental cell line. Elana R. Elkin, et al. Toxicol Appl Pharmacol. ;338:30-42. PMC5741094, F8
Pathway figure: Trichloroethylene metabolite S-(1,2-dichlorovinyl)-L-cysteine induces lipid peroxidation-associated apoptosis via the intrinsic and extrinsic apoptosis pathways in a first-trimester placental cell line
